COQ11 (SGD:S000004281)
GO-CAM causal activity model. Organism: Saccharomyces cerevisiae S288C.

Annotated activities:
- COQ11 has no recorded molecular function [GO_REF:0000015]
- COQ11 acts in ubiquinone biosynthetic process [PMID 25631044]
Other statements:
- COQ11 (located in mitochondrion) [PMID 14562095]